Text mining of the figure suggests these Homo sapiens genes: IL22, TNF, NR0B1

Caption: Our model depicts the protection conferred by Lactobacillus on the intestinal epithelial barrier via the modulation of ISCs. Lactobacillus stimulated LPLs to secret IL-22 via AhR and then activated phosphorylation of STAT3 to accelerate ISCs regeneration and thus maintain the epithelial barrier. Some factors, such as DSS, stimulated the intestinal mucosa to secret IL-1β and TNF-α, and then induced epithelial damage and intestinal inflammation. However, Lactobacillus stimulated ISCs proliferation through the pSTAT3 pathway activated by IL-22 and inhibited inflammatory cytokine secretion to protect the mucosa barrier
Paper: Lactobacillus accelerates ISCs regeneration to protect the integrity of intestinal mucosa through activation of STAT3 signaling pathway induced by LPLs secretion of IL-22. Qihang Hou, et al. Cell Death Differ. 2018 Sep;25(9):1657-1670. PMC6143595, F7
Pathway figure: Our model depicts the protection conferred by Lactobacillus on the intestinal epithelial barrier via the modulation of ISCs
